MIR1204 (Homo sapiens): relations recorded in Comparative Toxicogenomics Database

MIR1204 is affected by cisplatin [PMID 27392435].